Relations of Homo sapiens N,N-dimethylaniline in HumanCyc, through Pathway Commons
The pairs below are inferred automatically from reactions and complexes. Any citations are for those, not for the pair itself.

N,N-dimethylaniline is used to produce N,N-dimethylaniline N-oxide.